RPB8 (SGD:S000005750)
Organism: Saccharomyces cerevisiae S288C
Type: Gene Ontology causal activity model

Annotated activities:
- RPB8 acts in transcription by RNA polymerase II [physical interaction: PMID 11486042]
- RPB8 acts in tRNA transcription by RNA polymerase III [direct assay: PMID 3905793]
- RPB8 acts in transcription by RNA polymerase I [physical interaction: PMID 11486042]
- RPB8 acts in transcription by RNA polymerase III [genetic interaction: PMID 9927738]
Other statements:
- RPB8 (contributes to DNA-directed RNA polymerase activity) [direct assay: PMID 3905793]
- RPB8 (contributes to DNA-directed RNA polymerase activity) [direct assay: PMID 8288647]
- RPB8 (contributes to DNA-directed RNA polymerase activity) [direct assay: PMID 9837969]
- RPB8 (contributes to RNA-directed RNA polymerase activity) [direct assay: PMID 18004386]
- RPB8 (part of RNA polymerase I complex) [direct assay: PMID 9837969]
- RPB8 (part of RNA polymerase II, core complex) [direct assay: PMID 2183013]
- RPB8 (part of RNA polymerase III complex) [direct assay: PMID 10611227]